EC 3.2.1.136: glucuronoarabinoxylan endo-1,4-beta-xylanase (BRENDA) (part 2 of 2)
Reaction: Endohydrolysis of (1->4)-beta-D-xylosyl links in some glucuronoarabinoxylans

kcat (1/s):
- 0.15 4-O-methylglucoxylan wild type enzyme, at pH 5.5 and 35°C; Dickeya chrysanthemi [Suchova 2018]
- 0.27 4-O-methyl-D-glucuronoxylan methyl ester wild type enzyme, at pH 5.5 and 35°C; Dickeya chrysanthemi [Suchova 2018]
- 10.6 4-O-methylglucoxylan mutant enzyme R293A, at pH 5.5 and 35°C; Dickeya chrysanthemi [Suchova 2018]
- 12.8 4-O-methyl-D-glucuronoxylan methyl ester mutant enzyme R293A, at pH 5.5 and 35°C; Dickeya chrysanthemi [Suchova 2018]
- 22.9 4-O-methyl-D-glucuronoxylan mutant enzyme R293A, at pH 5.5 and 35°C; Dickeya chrysanthemi [Suchova 2018]
- 34.1 4-O-methyl-D-glucuronoxylan wild type enzyme, at pH 5.5 and 35°C; Dickeya chrysanthemi [Suchova 2018]

References:
[Suchova 2018] Suchova, K.; Kozmon, S.; Puchart, V.; Malovikova, A.; Hoff, T.; Morkeberg Krogh, K.B.R.; Biely, P. Glucuronoxylan recognition by GH 30 xylanases A study with enzyme and substrate variants (2018), Arch. Biochem. Biophys., 643, 42-49 .